A drug group

[Class]
- Metabolizing enzyme substrate
- DG01892  CYP1A2 substrate
- DG02918  CYP2C8 substrate
- DG01642  CYP2C9 substrate
- DG01639  CYP2C19 substrate
- DG01633  CYP3A/CYP3A4 substrate
- DG02913  CYP3A4 substrate
- Metabolizing enzyme inhibitor
- DG01645  CYP2D6 inhibitor

This drug group is Terbinafine.
KEGG drug group DG00375

[Members]
- D02375  Terbinafine (USAN/INN)
- D02219  Terbinafine hydrochloride (JP19/USP)  <JP/US>

[Comment]
- ATC code: D01AE15 D01BA02
